Zinc (part 4 of 6)
Homo sapiens, Comparative Toxicogenomics Database, MeSH D015032

- [PCI 5002 co-treated with Zinc] results in increased expression of MED29 mRNA (PMID 18593933)
- [PCI 5002 co-treated with Zinc] results in increased expression of MED9 mRNA (PMID 18593933)
- [PCI 5002 co-treated with Zinc] results in increased expression of MEF2A mRNA (PMID 18593933)
- [PCI 5002 co-treated with Zinc] results in increased expression of MEF2D mRNA (PMID 18593933)
- [Zinc co-treated with Tetradecanoylphorbol Acetate] affects the expression of MEOX2 mRNA (PMID 16979875)
- [PCI 5002 co-treated with Zinc] results in increased expression of METRNL mRNA (PMID 18593933)
- [PCI 5002 co-treated with Zinc] results in increased expression of MFN2 mRNA (PMID 18593933)
- Zinc binds to and results in increased activity of and results in increased stability of MGMT protein (PMID 12549918)
- Zinc binds to and results in increased activity of MGMT protein (PMID 12974631)
- [PCI 5002 co-treated with Zinc] results in increased expression of MIB1 mRNA (PMID 18593933)
- Zinc inhibits the reaction [Zinc deficiency results in decreased expression of MIR10B mRNA] (PMID 22171008)
- Zinc inhibits the reaction [Zinc deficiency results in decreased expression of MIR145 mRNA] (PMID 22171008)
- [MIR182 mRNA co-treated with MIR183 mRNA co-treated with MIR96 mRNA] results in decreased uptake of Zinc (PMID 22045813)
- MIR182 mRNA results in decreased uptake of Zinc (PMID 22045813)
- [Air Pollutants, Occupational results in increased abundance of Zinc] which results in increased expression of MIR196B mRNA (PMID 27506416)
- Zinc inhibits the reaction [Zinc deficiency results in decreased expression of MIR200B mRNA] (PMID 22171008)
- Zinc inhibits the reaction [Zinc deficiency results in decreased expression of MIR204 mRNA] (PMID 22171008)
- [PCI 5002 co-treated with Zinc] results in increased expression of MIR22HG mRNA (PMID 18593933)
- Zinc inhibits the reaction [Zinc deficiency results in decreased expression of MIR296 mRNA] (PMID 22171008)
- [Air Pollutants, Occupational results in increased abundance of Zinc] which results in increased expression of MIR302B mRNA (PMID 27506416)
- Zinc inhibits the reaction [Zinc deficiency results in decreased expression of MIR375 mRNA] (PMID 22171008)
- MIR96 mRNA results in decreased uptake of Zinc (PMID 22045813)
- [PCI 5002 co-treated with Zinc] results in increased expression of MIS12 mRNA (PMID 18593933)
- [PCI 5002 co-treated with Zinc] results in increased expression of MKKS mRNA (PMID 18593933)
- [PCI 5002 co-treated with Zinc] results in increased expression of MKLN1 mRNA (PMID 18593933)
- [Zinc co-treated with Tetradecanoylphorbol Acetate] affects the expression of MMP8 mRNA (PMID 16979875)
- Zinc inhibits the reaction [TNF protein results in increased secretion of MMP9 protein] (PMID 16606632)
- [PCI 5002 co-treated with Zinc] results in increased expression of MN1 mRNA (PMID 18593933)
- [PCI 5002 co-treated with Zinc] results in increased expression of MNT mRNA (PMID 18593933)
- [PCI 5002 co-treated with Zinc] results in increased expression of MOB2 mRNA (PMID 18593933)
- [PCI 5002 co-treated with Zinc] results in increased expression of MOB4 mRNA (PMID 18593933)
- [PCI 5002 co-treated with Zinc] results in increased expression of MRPL18 mRNA (PMID 18593933)
- [PCI 5002 co-treated with Zinc] results in increased expression of MRPS6 mRNA (PMID 18593933)
- [Zinc co-treated with Tetradecanoylphorbol Acetate] affects the expression of MSLN mRNA (PMID 16979875)
- [PCI 5002 co-treated with Zinc] results in increased expression of MSX1 mRNA (PMID 18593933)
- 1L-6-hydroxymethyl-chiro-inositol 2(R)-2-O-methyl-3-O-octadecylcarbonate promotes the reaction [Zinc results in increased expression of MT1A mRNA] (PMID 17363595)
- 2-(4-morpholinyl)-8-phenyl-4H-1-benzopyran-4-one promotes the reaction [Zinc results in increased expression of MT1A mRNA] (PMID 17363595)
- chromium hexavalent ion inhibits the reaction [Zinc results in increased expression of MT1A mRNA] (PMID 12716893)
- MT1A protein binds to Zinc (PMID 22242602)
- [N,N,N',N'-tetrakis(2-pyridylmethyl)ethylenediamine co-treated with Zinc co-treated with ochratoxin A] results in increased expression of MT1A mRNA (PMID 19720134)
- [N,N,N',N'-tetrakis(2-pyridylmethyl)ethylenediamine co-treated with Zinc] results in increased expression of MT1A mRNA (PMID 19720134)
- tris(1,10-phenanthroline)chromium(III) chloride inhibits the reaction [Zinc results in increased expression of MT1A mRNA] (PMID 20043934)
- [Zinc co-treated with motexafin gadolinium] results in increased expression of MT1A mRNA (PMID 15867382)
- Zinc promotes the reaction [ochratoxin A results in increased expression of MT1A mRNA] (PMID 23391613)
- [N,N,N',N'-tetrakis(2-pyridylmethyl)ethylenediamine co-treated with Zinc co-treated with ochratoxin A] results in increased expression of MT1B mRNA (PMID 19720134)
- [N,N,N',N'-tetrakis(2-pyridylmethyl)ethylenediamine co-treated with Zinc] results in increased expression of MT1B mRNA (PMID 19720134)
- tris(1,10-phenanthroline)chromium(III) chloride inhibits the reaction [Zinc results in increased expression of MT1B mRNA] (PMID 20043934)
- [PCI 5002 co-treated with Zinc] results in increased expression of MT1F mRNA (PMID 18593933)
- [PCI 5002 co-treated with Zinc] results in increased expression of MT1G mRNA (PMID 18593933)
- [PCI 5002 co-treated with Zinc] results in increased expression of MT1H mRNA (PMID 18593933)
- MTF1 protein affects the reaction [[Zinc Sulfate results in increased abundance of Zinc] which results in increased expression of MT1M mRNA] (PMID 32661532)
- [PCI 5002 co-treated with Zinc] results in increased expression of MT1M mRNA (PMID 18593933)
- [Zinc Sulfate results in increased abundance of Zinc] which results in increased expression of MT1M mRNA (PMID 32661532)
- [PCI 5002 co-treated with Zinc] results in increased expression of MT1X mRNA (PMID 18593933)
- Zinc inhibits the reaction [Penicillamine results in decreased expression of MT1X mRNA] (PMID 24892424)
- 2-(4-morpholinyl)-8-phenyl-4H-1-benzopyran-4-one promotes the reaction [Zinc results in increased expression of MT2A mRNA] (PMID 17363595)
- chromium hexavalent ion inhibits the reaction [Zinc results in increased expression of MT2A mRNA] (PMID 12716893)
- MTF1 protein affects the reaction [[Zinc Sulfate results in increased abundance of Zinc] which results in increased expression of MT2A mRNA] (PMID 32661532)
- MTF1 protein promotes the reaction [Zinc results in increased expression of MT2A mRNA] (PMID 17363595)
- [N,N,N',N'-tetrakis(2-pyridylmethyl)ethylenediamine co-treated with Zinc co-treated with ochratoxin A] results in increased expression of MT2A mRNA (PMID 19720134)
- [N,N,N',N'-tetrakis(2-pyridylmethyl)ethylenediamine co-treated with Zinc] results in increased expression of MT2A mRNA (PMID 19720134)
- N,N,N',N'-tetrakis(2-pyridylmethyl)ethylenediamine inhibits the reaction [Zinc results in increased expression of MT2A mRNA] (PMID 19097988)
- [PCI 5002 co-treated with Zinc] results in increased expression of MT2A mRNA (PMID 18593933)
- Zinc deficiency inhibits the reaction [ochratoxin A results in increased expression of MT2A mRNA] (PMID 19720134)
- Zinc promotes the reaction [MTF1 protein binds to MT2A enhancer] (PMID 16460681)
- Zinc promotes the reaction [MTF1 protein binds to MT2A promoter] (PMID 1459136)
- Zinc promotes the reaction [ochratoxin A results in increased expression of MT2A mRNA] (PMID 23391613)
- [Zinc Sulfate results in increased abundance of Zinc] which results in increased expression of MT2A mRNA (PMID 32661532)
- Copper binds to [MT3 protein binds to Zinc] (PMID 17389590)
- MT3 protein binds to and affects the abundance of Zinc (PMID 12081484)
- MT3 protein binds to and affects the transport of Zinc (PMID 15736926)
- [[MT3 protein binds to Zinc] which co-treated with Ascorbic Acid] inhibits the reaction [Copper results in increased chemical synthesis of Hydroxyl Radical] (PMID 17389590)
- [MT3 protein binds to Zinc] which results in increased reduction of Copper (PMID 17389590)
- [[MT3 protein binds to Zinc] which results in increased reduction of Copper] promotes the reaction [Copper binds to [MT3 protein binds to Zinc]] (PMID 17389590)
- Zinc inhibits the reaction [tris(1,10-phenanthroline)chromium(III) chloride results in increased activity of MT3 protein] (PMID 20043934)
- Zinc inhibits the reaction [tris(1,10-phenanthroline)chromium(III) chloride results in increased expression of MT3 mRNA] (PMID 20043934)
- Zinc promotes the reaction [Decitabine results in increased expression of MT3 mRNA] (PMID 21170156)
- Zinc promotes the reaction [entinostat results in increased expression of MT3 mRNA] (PMID 21170156)
- Cadmium inhibits the reaction [Zinc results in increased activity of MTF1 protein] (PMID 9507026)
- Copper promotes the reaction [Zinc results in increased activity of MTF1 protein] (PMID 22057392)
- Glutathione inhibits the reaction [Cadmium inhibits the reaction [Zinc results in increased activity of MTF1 protein]] (PMID 9507026)
- MTF1 protein affects the reaction [Zinc results in increased expression of XAF1 mRNA] (PMID 28507149)
- MTF1 protein affects the reaction [Zinc results in increased expression of XAF1 protein] (PMID 28507149)
- MTF1 protein results in decreased susceptibility to Zinc (PMID 12716893)
- [PCI 5002 co-treated with Zinc] results in increased expression of MTHFD2 mRNA (PMID 18593933)
- Zinc inhibits the reaction [N,N,N',N'-tetrakis(2-pyridylmethyl)ethylenediamine results in decreased expression of MTTP protein] (PMID 19637192)
- [PCI 5002 co-treated with Zinc] results in decreased expression of MTUS1 mRNA (PMID 18593933)
- [Zinc co-treated with Tetradecanoylphorbol Acetate] affects the expression of MUC1 mRNA (PMID 16979875)
- [PCI 5002 co-treated with Zinc] results in increased expression of MXD1 mRNA (PMID 18593933)
- Acetylcysteine inhibits the reaction [Zinc deficiency results in decreased expression of MYC protein] (PMID 21600978)
- Thioctic Acid inhibits the reaction [Zinc deficiency results in decreased expression of MYC protein] (PMID 21600978)
- [PCI 5002 co-treated with Zinc] results in increased expression of MYLIP mRNA (PMID 18593933)
- [PCI 5002 co-treated with Zinc] results in increased expression of MZF1 mRNA (PMID 18593933)
- [Zinc co-treated with Tetradecanoylphorbol Acetate] affects the expression of MZF1 mRNA (PMID 16979875)
- [PCI 5002 co-treated with Zinc] results in increased expression of N4BP2L2 mRNA (PMID 18593933)
- [PCI 5002 co-treated with Zinc] results in increased expression of NAB2 mRNA (PMID 18593933)
- [PCI 5002 co-treated with Zinc] results in increased expression of NABP1 mRNA (PMID 18593933)
- [PCI 5002 co-treated with Zinc] results in increased expression of NACC2 mRNA (PMID 18593933)
- [Zinc co-treated with Tetradecanoylphorbol Acetate] affects the expression of NAP1L3 mRNA (PMID 16979875)
- [PCI 5002 co-treated with Zinc] results in increased expression of NAXD mRNA (PMID 18593933)
- NBDY gene SNP affects the abundance of Zinc (PMID 23720494)
- [PCI 5002 co-treated with Zinc] results in increased expression of NDEL1 mRNA (PMID 18593933)
- [PCI 5002 co-treated with Zinc] results in increased expression of NDRG1 mRNA (PMID 18593933)
- [PCI 5002 co-treated with Zinc] results in increased expression of NECTIN2 mRNA (PMID 18593933)
- [PCI 5002 co-treated with Zinc] results in increased expression of NEDD4L mRNA (PMID 18593933)
- [PCI 5002 co-treated with Zinc] results in increased expression of NEK6 mRNA (PMID 18593933)
- [PCI 5002 co-treated with Zinc] results in increased expression of NFATC1 mRNA (PMID 18593933)
- [PCI 5002 co-treated with Zinc] results in increased expression of NFE2L3 mRNA (PMID 18593933)
- [Zinc co-treated with Tetradecanoylphorbol Acetate] affects the expression of NFIB mRNA (PMID 16979875)
- [PCI 5002 co-treated with Zinc] results in increased expression of NFIL3 mRNA (PMID 18593933)
- Acetylcysteine inhibits the reaction [Zinc deficiency affects the localization of NFKB1 protein] (PMID 21600978)
- Thioctic Acid inhibits the reaction [Zinc deficiency affects the localization of NFKB1 protein] (PMID 21600978)
- Zinc inhibits the reaction [N,N,N',N'-tetrakis(2-pyridylmethyl)ethylenediamine affects the localization of NFKB1 protein] (PMID 18615482)
- Zinc inhibits the reaction [N,N,N',N'-tetrakis(2-pyridylmethyl)ethylenediamine results in increased degradation of NFKBIA protein] (PMID 18615482)
- Zinc inhibits the reaction [TNF protein results in increased degradation of NFKBIA protein] (PMID 16606632)
- [PCI 5002 co-treated with Zinc] results in increased expression of NFKBID mRNA (PMID 18593933)
- [PCI 5002 co-treated with Zinc] results in increased expression of NFKBIE mRNA (PMID 18593933)
- [Zinc co-treated with Tetradecanoylphorbol Acetate] affects the expression of NFKBIL1 mRNA (PMID 16979875)
- [PCI 5002 co-treated with Zinc] results in increased expression of NFKBIZ mRNA (PMID 18593933)
- [PCI 5002 co-treated with Zinc] results in increased expression of NFX1 mRNA (PMID 18593933)
- NGB protein results in decreased uptake of Zinc (PMID 19154338)
- [PCI 5002 co-treated with Zinc] results in increased expression of NINL mRNA (PMID 18593933)
- [PCI 5002 co-treated with Zinc] results in increased expression of NIPA1 mRNA (PMID 18593933)
- [PCI 5002 co-treated with Zinc] results in increased expression of NKRF mRNA (PMID 18593933)
- [PCI 5002 co-treated with Zinc] results in increased expression of NKX3-1 mRNA (PMID 18593933)
- NME1 protein binds to Zinc (PMID 14534351)
- [PCI 5002 co-treated with Zinc] results in increased expression of NOP58 mRNA (PMID 18593933)
- [PCI 5002 co-treated with Zinc] results in increased expression of NPC1 mRNA (PMID 18593933)
- [Zinc co-treated with Tetradecanoylphorbol Acetate] affects the expression of NQO1 mRNA (PMID 16979875)
- [PCI 5002 co-treated with Zinc] results in increased expression of NQO2 mRNA (PMID 18593933)
- [Zinc co-treated with Tetradecanoylphorbol Acetate] affects the expression of NQO2 mRNA (PMID 16979875)
- [PCI 5002 co-treated with Zinc] results in increased expression of NR2C2 mRNA (PMID 18593933)
- Zinc affects the reaction [mineral acids, trace elements, water, drug combination results in increased expression of NR3C1 protein] (PMID 8548200)
- [PCI 5002 co-treated with Zinc] results in increased expression of NR4A1 mRNA (PMID 18593933)
- [Zinc co-treated with Tetradecanoylphorbol Acetate] affects the expression of NR4A1 mRNA (PMID 16979875)
- [PCI 5002 co-treated with Zinc] results in increased expression of NR4A2 mRNA (PMID 18593933)
- [Zinc co-treated with Tetradecanoylphorbol Acetate] affects the expression of NR4A2 mRNA (PMID 16979875)
- [PCI 5002 co-treated with Zinc] results in increased expression of NR4A3 mRNA (PMID 18593933)
- [Zinc co-treated with Tetradecanoylphorbol Acetate] affects the expression of NR4A3 mRNA (PMID 16979875)
- [PCI 5002 co-treated with Zinc] results in increased expression of NRARP mRNA (PMID 18593933)
- [PCI 5002 co-treated with Zinc] results in increased expression of NRBF2 mRNA (PMID 18593933)
- [PCI 5002 co-treated with Zinc] results in increased expression of NRF1 mRNA (PMID 18593933)
- [PCI 5002 co-treated with Zinc] results in increased expression of NRP2 mRNA (PMID 18593933)
- [PCI 5002 co-treated with Zinc] results in increased expression of NUDC mRNA (PMID 18593933)
- [PCI 5002 co-treated with Zinc] results in increased expression of NUDT16L1 mRNA (PMID 18593933)
- [PCI 5002 co-treated with Zinc] results in increased expression of NUFIP2 mRNA (PMID 18593933)
- [PCI 5002 co-treated with Zinc] results in increased expression of NUP98 mRNA (PMID 18593933)
- [PCI 5002 co-treated with Zinc] results in increased expression of NXF1 mRNA (PMID 18593933)
- ORM2 protein binds to Zinc (PMID 23896426)
- [PCI 5002 co-treated with Zinc] results in increased expression of OSBPL1A mRNA (PMID 18593933)
- [PCI 5002 co-treated with Zinc] results in increased expression of OSBPL3 mRNA (PMID 18593933)
- [PCI 5002 co-treated with Zinc] results in increased expression of OSER1 mRNA (PMID 18593933)
- [PCI 5002 co-treated with Zinc] results in increased expression of OSGIN1 mRNA (PMID 18593933)
- [PCI 5002 co-treated with Zinc] results in increased expression of OTUD1 mRNA (PMID 18593933)
- [PCI 5002 co-treated with Zinc] results in increased expression of OXSR1 mRNA (PMID 18593933)
- [PCI 5002 co-treated with Zinc] results in increased expression of P4HA2 mRNA (PMID 18593933)
- P4HB protein binds to Zinc (PMID 14534351)
- [PCI 5002 co-treated with Zinc] results in increased expression of PAFAH1B1 mRNA (PMID 18593933)
- [PCI 5002 co-treated with Zinc] results in increased expression of PALM2AKAP2 mRNA (PMID 18593933)
- [PCI 5002 co-treated with Zinc] results in increased expression of PAN2 mRNA (PMID 18593933)
- [PCI 5002 co-treated with Zinc] results in increased expression of PANK2 mRNA (PMID 18593933)
- [PCI 5002 co-treated with Zinc] results in increased expression of PARD6G mRNA (PMID 18593933)
- Cisplatin inhibits the reaction [Zinc binds to PARP1 protein] (PMID 21370912)
- Dopamine promotes the reaction [Zinc deficiency results in increased cleavage of PARP1 protein] (PMID 23377617)
- imidazolium-bis(imidazole)dimethylsulfoxideimidazotetrachlororuthenate(III) inhibits the reaction [Zinc binds to PARP1 protein] (PMID 21370912)
- [Lead co-treated with Cadmium co-treated with Mercury co-treated with Copper co-treated with Zinc co-treated with Manganese co-treated with Chromium co-treated with Nickel] results in increased cleavage of PARP1 protein (PMID 29115570)
- linsidomine inhibits the reaction [PARP1 protein binds to Zinc] (PMID 31152818)
- Luteolin inhibits the reaction [[Lead co-treated with Cadmium co-treated with Mercury co-treated with Copper co-treated with Zinc co-treated with Manganese co-treated with Chromium co-treated with Nickel] results in increased cleavage of PARP1 protein] (PMID 29115570)
- N,N,N',N'-tetrakis(2-pyridylmethyl)ethylenediamine inhibits the reaction [Zinc binds to PARP1 protein] (PMID 24275069)
- Organogold Compounds inhibits the reaction [Zinc binds to PARP1 protein] (PMID 21370912)
- PARP1 protein binds to Zinc (PMID 31152818)
- PARP1 protein modified form binds to Zinc (PMID 25549802)
- RAPTA-T inhibits the reaction [Zinc binds to PARP1 protein] (PMID 21370912)
- sodium arsenite inhibits the reaction [PARP1 protein binds to Zinc] (PMID 31152818)
- sodium arsenite inhibits the reaction [Zinc binds to PARP1 protein] (PMID 24275069, 28552776, 36087615)
- Uric Acid inhibits the reaction [sodium arsenite inhibits the reaction [PARP1 protein binds to Zinc]] (PMID 31152818)
- Zinc affects the reaction [chromium hexavalent ion results in increased cleavage of PARP1 protein] (PMID 15966574)
- Zinc binds to and results in increased activity of PARP1 protein (PMID 28552776)
- Zinc deficiency promotes the reaction [Dopamine results in increased cleavage of PARP1 protein] (PMID 23377617)
- Zinc inhibits the reaction [arsenite results in decreased activity of PARP1 protein] (PMID 18707137)
- Zinc inhibits the reaction [monomethylarsonous acid results in decreased activity of PARP1 protein] (PMID 21925530)
- Zinc inhibits the reaction [sodium arsenite inhibits the reaction [Zinc binds to PARP1 protein]] (PMID 24275069)
- Zinc inhibits the reaction [sodium arsenite results in decreased activity of PARP1 protein] (PMID 24275069, 28552776)
- [Zinc co-treated with Tetradecanoylphorbol Acetate] affects the expression of PCDHA2 mRNA (PMID 16979875)
- [PCI 5002 co-treated with Zinc] results in increased expression of PCK1 mRNA (PMID 18593933)
- [Zinc co-treated with Tetradecanoylphorbol Acetate] affects the expression of PCOLCE mRNA (PMID 16979875)
- [PCI 5002 co-treated with Zinc] results in increased expression of PDE4D mRNA (PMID 18593933)
- PDIA3 protein binds to Zinc (PMID 14534351)
- [PCI 5002 co-treated with Zinc] results in increased expression of PDRG1 mRNA (PMID 18593933)
- [PCI 5002 co-treated with Zinc] results in increased expression of PEA15 mRNA (PMID 18593933)
- [PCI 5002 co-treated with Zinc] results in increased expression of PER1 mRNA (PMID 18593933)
- [PCI 5002 co-treated with Zinc] results in increased expression of PGF mRNA (PMID 18593933)
- PGLYRP2 protein binds to Zinc (PMID 23896426)
- [PCI 5002 co-treated with Zinc] results in increased expression of PHLDA1 mRNA (PMID 18593933)
- [PCI 5002 co-treated with Zinc] results in increased expression of PHLDA2 mRNA (PMID 18593933)
- [PCI 5002 co-treated with Zinc] results in increased expression of PIM3 mRNA (PMID 18593933)
- [PCI 5002 co-treated with Zinc] results in increased expression of PIP4P1 mRNA (PMID 18593933)
- [PCI 5002 co-treated with Zinc] results in increased expression of PITHD1 mRNA (PMID 18593933)
- [PCI 5002 co-treated with Zinc] results in increased expression of PKD1P1 mRNA (PMID 18593933)
- [PCI 5002 co-treated with Zinc] results in increased expression of PKNOX1 mRNA (PMID 18593933)
- [PCI 5002 co-treated with Zinc] results in increased expression of PLA2G12B mRNA (PMID 18593933)
- [PCI 5002 co-treated with Zinc] results in increased expression of PLAGL2 mRNA (PMID 18593933)
- [PCI 5002 co-treated with Zinc] results in increased expression of PLAU mRNA (PMID 18593933)
- [PCI 5002 co-treated with Zinc] results in increased expression of PLAUR mRNA (PMID 18593933)
- [PCI 5002 co-treated with Zinc] results in increased expression of PLD6 mRNA (PMID 18593933)
- PLG protein binds to Zinc (PMID 23896426)
- [PCI 5002 co-treated with Zinc] results in increased expression of PLK3 mRNA (PMID 18593933)
- [PCI 5002 co-treated with Zinc] results in increased expression of PLPP3 mRNA (PMID 18593933)
- [PCI 5002 co-treated with Zinc] results in increased expression of PMAIP1 mRNA (PMID 18593933)
- [PCI 5002 co-treated with Zinc] results in increased expression of PMEPA1 mRNA (PMID 18593933)
- sodium arsenite inhibits the reaction [Zinc binds to PML protein] (PMID 36087615)
- [PCI 5002 co-treated with Zinc] results in increased expression of PMS1 mRNA (PMID 18593933)
- [PCI 5002 co-treated with Zinc] results in increased expression of PNLDC1 mRNA (PMID 18593933)
- [PCI 5002 co-treated with Zinc] results in increased expression of PNN mRNA (PMID 18593933)
- [PCI 5002 co-treated with Zinc] results in increased expression of PNPLA8 mRNA (PMID 18593933)
- [PCI 5002 co-treated with Zinc] results in increased expression of POFUT2 mRNA (PMID 18593933)
- [PCI 5002 co-treated with Zinc] results in increased expression of POLQ mRNA (PMID 18593933)
- PON1 protein binds to Zinc (PMID 23896426)
- [PCI 5002 co-treated with Zinc] results in increased expression of POU2F2 mRNA (PMID 18593933)
- [Zinc co-treated with Tetradecanoylphorbol Acetate] affects the expression of POU4F3 mRNA (PMID 16979875)
- Zinc inhibits the reaction [N,N,N',N'-tetrakis(2-pyridylmethyl)ethylenediamine results in decreased activity of PPARA protein] (PMID 19637192)
- [PCI 5002 co-treated with Zinc] results in increased expression of PPARD mRNA (PMID 18593933)
- [PCI 5002 co-treated with Zinc] results in increased expression of PPARG mRNA (PMID 18593933)
- PPCDC gene SNP affects the abundance of Zinc (PMID 23720494)
- [PCI 5002 co-treated with Zinc] results in increased expression of PPHLN1 mRNA (PMID 18593933)
- [PCI 5002 co-treated with Zinc] results in increased expression of PPIF mRNA (PMID 18593933)
- [PCI 5002 co-treated with Zinc] results in increased expression of PPM1D mRNA (PMID 18593933)
- [PCI 5002 co-treated with Zinc] results in increased expression of PPP1R10 mRNA (PMID 18593933)
- [PCI 5002 co-treated with Zinc] results in increased expression of PPP1R15A mRNA (PMID 18593933)
- [PCI 5002 co-treated with Zinc] results in increased expression of PPP1R18 mRNA (PMID 18593933)
- [PCI 5002 co-treated with Zinc] results in increased expression of PPP1R36 mRNA (PMID 18593933)
- Zinc inhibits the reaction [mono-(2-ethylhexyl)phthalate results in increased activity of PPP2CA protein] (PMID 35841924)
- [PCI 5002 co-treated with Zinc] results in increased expression of PPP2CB mRNA (PMID 18593933)
- [PCI 5002 co-treated with Zinc] results in increased expression of PPP3R1 mRNA (PMID 18593933)
- [PCI 5002 co-treated with Zinc] results in increased expression of PRDM10 mRNA (PMID 18593933)
- [PCI 5002 co-treated with Zinc] results in increased expression of PRDM6 mRNA (PMID 18593933)
- PRDX1 protein binds to Zinc (PMID 14534351)
- [PCI 5002 co-treated with Zinc] results in increased expression of PRKCA mRNA (PMID 18593933)
- PRKCB protein affects the reaction [Tetradecanoylphorbol Acetate affects the localization of Zinc] (PMID 16495082)
- [PCI 5002 co-treated with Zinc] results in increased expression of PRKCE mRNA (PMID 18593933)
- [PCI 5002 co-treated with Zinc] results in increased expression of PRKD2 mRNA (PMID 18593933)
- [PCI 5002 co-treated with Zinc] results in increased expression of PRPF38A mRNA (PMID 18593933)
- PSEN1 protein results in increased uptake of Zinc (PMID 21239495)
- PSPH protein binds to Zinc (PMID 14534351)
- PTEN protein inhibits the reaction [Zinc results in increased expression of PTGS2 mRNA] (PMID 15980035)
- 2-(4-morpholinyl)-8-phenyl-4H-1-benzopyran-4-one inhibits the reaction [Zinc results in increased expression of PTGS2 mRNA] (PMID 15980035)
- 2-(4-morpholinyl)-8-phenyl-4H-1-benzopyran-4-one inhibits the reaction [Zinc results in increased expression of PTGS2 protein] (PMID 15980035)
- 4-((3-bromophenyl)amino)-6,7-dimethoxyquinazoline inhibits the reaction [Zinc results in increased expression of PTGS2 protein] (PMID 15980035)
- AG 1879 inhibits the reaction [Zinc results in increased expression of PTGS2 protein] (PMID 15980035)
- Dactinomycin inhibits the reaction [Zinc results in increased expression of PTGS2 mRNA] (PMID 18513776)
- Dactinomycin inhibits the reaction [Zinc results in increased expression of PTGS2 protein] (PMID 18513776)
- SB 203580 inhibits the reaction [Zinc results in increased expression of PTGS2 protein] (PMID 15980035)
- Wortmannin inhibits the reaction [Zinc results in increased expression of PTGS2 mRNA] (PMID 15980035)
- Wortmannin inhibits the reaction [Zinc results in increased expression of PTGS2 protein] (PMID 15980035)
- [Zinc co-treated with Tetradecanoylphorbol Acetate] affects the expression of PTGS2 mRNA (PMID 16979875)
- Zinc results in increased expression of and results in decreased degradation of PTGS2 mRNA (PMID 18513776)
- [PCI 5002 co-treated with Zinc] results in increased expression of PTPN22 mRNA (PMID 18593933)
- [PCI 5002 co-treated with Zinc] results in increased expression of PTPRH mRNA (PMID 18593933)
- [Zinc co-treated with Tetradecanoylphorbol Acetate] affects the expression of PTPRN2 mRNA (PMID 16979875)
- [Zinc Acetate results in increased abundance of Zinc] inhibits the reaction [[sodium arsenite results in increased abundance of Arsenic] which results in increased expression of PTTG1 protein] (PMID 36162444)
- [Zinc co-treated with Tetradecanoylphorbol Acetate] affects the expression of PTX3 mRNA (PMID 16979875)
- [PCI 5002 co-treated with Zinc] results in increased expression of PURB mRNA (PMID 18593933)
- [PCI 5002 co-treated with Zinc] results in increased expression of PWWP3A mRNA (PMID 18593933)
- PZP protein binds to Zinc (PMID 23896426)
- [PCI 5002 co-treated with Zinc] results in increased expression of RAB21 mRNA (PMID 18593933)
- [PCI 5002 co-treated with Zinc] results in increased expression of RAB22A mRNA (PMID 18593933)
- [PCI 5002 co-treated with Zinc] results in increased expression of RAB3IP mRNA (PMID 18593933)
- [PCI 5002 co-treated with Zinc] results in increased expression of RAB7A mRNA (PMID 18593933)
- [PCI 5002 co-treated with Zinc] results in increased expression of RABEP1 mRNA (PMID 18593933)
- sodium arsenite inhibits the reaction [Zinc binds to RAD18 protein] (PMID 36087615)
- [Zinc co-treated with Tetradecanoylphorbol Acetate] affects the expression of RAD54L mRNA (PMID 16979875)
- [PCI 5002 co-treated with Zinc] results in increased expression of RALGDS mRNA (PMID 18593933)
- [PCI 5002 co-treated with Zinc] results in increased expression of RANGAP1 mRNA (PMID 18593933)
- [PCI 5002 co-treated with Zinc] results in increased expression of RAPGEF2 mRNA (PMID 18593933)
- [PCI 5002 co-treated with Zinc] results in increased expression of RARA mRNA (PMID 18593933)
